reductive TCA cycle II

Source: MetaCyc pathway diagram

Processes:
1. (3S)-citryl-CoA <=> oxaloacetate + acetyl-CoA
   catalysed by: Ccl
2. NADH + oxaloacetate + H+ <=> (S)-malate + NAD+
   catalysed by: malate dehydrogenase; malate dehydrogenase (NAD) [chloroplast]; malate dehydrogenase (NAD); cytosolic malate dehydrogenase; mitochondrial malate dehydrogenase [mitochondrial matrix]; Mdh; malate dehydrogenase [mitochondrion]
3. (S)-malate <=> H2O + fumarate
   catalysed by: fumarate hydratase; fumarase; FumB (inhibited by superoxide); FumC (inhibited by tungstate, citrate); FumC; FumA (needs or is activated by a [4Fe-4S] iron-sulfur cluster) (inhibited by Cd2+, Ag+, superoxide, Hg2+, Zn2+, 2-hydroxy-3-nitropropionate); fumarase (inhibited by ATP [mitochondrial matrix], NAD+ [mitochondrial matrix], meso-tartrate [mitochondrial matrix]); FumD; FumE
4. MQH2 + fumarate <=> MQ + succinate
   catalysed by: fumarate reductase (FrdA, FrdC, FrdB); fumarate reductase; FRD (FrdA, FrdD, FrdB, FrdC) (needs or is activated by a [3Fe-4S] iron-sulfur cluster [plasma membrane], FAD [plasma membrane], a [2Fe-2S] iron-sulfur cluster [plasma membrane], a [4Fe-4S] iron-sulfur cluster [plasma membrane]) (inhibited by a 2-alkyl-dinitrophenol derivative [plasma membrane], a ubiquinol analogue [plasma membrane], oxaloacetate [plasma membrane], 2-n-heptyl-4-hydroxyquinoline-N-oxide [plasma membrane], malonate [plasma membrane], pentachlorophenol [plasma membrane])
5. ATP + coenzyme A + succinate <=> phosphate + succinyl-CoA + ADP
   catalysed by: Succinyl-CoA ligase [ADP-forming] (SucC, SucD); (ADP-forming) succinyl-CoA ligase (succinyl-CoA ligase alpha subunit, (ADP-forming) succinyl-CoA ligase beta subunit); succinyl-CoA synthetase (SucC, SucD) (needs or is activated by Mg2+, ADP); succinyl-CoA synthetase; succinyl-CoA synthetase (SucC, SucD); succinyl-CoA synthetase (succinyl-CoA synthetase β subunit, succinyl-CoA synthetase α-2 subunit); succinate-CoA ligase; succinyl-CoA synthetase (succinyl-CoA synthetase α subunit, succinyl-CoA synthetase β subunit); succinyl-CoA synthetase [mitochondrion]
6. succinyl-CoA + 2 a reduced ferredoxin [iron-sulfur] cluster + H+ + CO2 <=> 2 an oxidized ferredoxin [iron-sulfur] cluster + coenzyme A + 2-oxoglutarate
   catalysed by: 2-oxoglutarate synthase (KorA, KorD, KorB, KorG); 2-oxoglutarate synthase (OorB, OorD, OorC, OorA); OFOR (2-oxoacid:ferredoxin oxidoreductase α subunit, 2-oxoacid:ferredoxin oxidoreductase β subunit); 2-oxoglutarate synthase (β subunit, α subunit) (needs or is activated by thiamine diphosphate, a [4Fe-4S] iron-sulfur cluster) (inhibited by coenzyme A); 2-oxoglutarate:ferredoxin oxidoreductase (KorA, KorB); OGOR (KorB, KorA)
7. 2-oxoglutarate + ATP + H2O + CO2 => phosphate + oxalosuccinate + 2 H+ + ADP
   catalysed by: 2-oxoglutarate carboxylase (CfiA, CfiB) (needs or is activated by biotin, Mg2+)
8. oxalosuccinate + H+ + NADH => NAD+ + D-threo-isocitrate
9. D-threo-isocitrate <=> H2O + cis-aconitate
   catalysed by: AcnA; AcnB; aconitase; YLR304C; IRP1; mitochondrial aconitate hydratase [mitochondrial matrix]; Acn
10. cis-aconitate + H2O <=> citrate
   catalysed by: YLR304C; AcnA; aconitase; AcnB; mitochondrial aconitate hydratase [mitochondrial matrix]; Acn; IRP1
11. coenzyme A + ATP + citrate => ADP + phosphate + (3S)-citryl-CoA
   catalysed by: citryl-CoA synthetase (CcsA, CcsB) (needs or is activated by Mg2+)
12. acetyl-CoA + 2 a reduced ferredoxin [iron-sulfur] cluster + CO2 + H+ <=> coenzyme A + 2 an oxidized ferredoxin [iron-sulfur] cluster + pyruvate
   catalysed by: pyruvate:ferredoxin oxidoreductase (PorE, PorA, PorB, PorD, PorG); Cre11.g473950.t1.1; pyruvate-ferredoxin oxidoreductase; PfoA (needs or is activated by thiamine diphosphate, a [4Fe-4S] iron-sulfur cluster) (inhibited by acetyl-CoA); PfoA (needs or is activated by thiamine diphosphate) (inhibited by coenzyme A); pyruvate synthase (PorA, PorB, PorC, PorD); pyruvate synthase (PorA, PorC, PorB, PorD); pyruvate decarboxylase / pyruvate ferredoxin oxidoreductase (PorG, PorB, PorD, PorA); pyruvate:ferredoxin oxidoreductase (β subunit, α subunit) (needs or is activated by thiamine diphosphate, a [4Fe-4S] iron-sulfur cluster) (inhibited by coenzyme A); pyruvate synthase; pyruvate:ferredoxin oxidoreductase (PorD, PorC, PorB, PorA) (needs or is activated by thiamine diphosphate, a [2Fe-2S] iron-sulfur cluster, a [4Fe-4S] iron-sulfur cluster) (inhibited by nitrite); pyruvate:ferredoxin oxidoreductase; OFOR (2-oxoacid:ferredoxin oxidoreductase α subunit, 2-oxoacid:ferredoxin oxidoreductase β subunit)

Identifier: PWY-5392
